Target: mitogen-activated protein kinase kinase kinase kinase 5
Class: enzyme
Family: KHS subfamily
Genes: human MAP4K5; mouse Map4k5; rat Map4k5

Ligands:
- Approved drug: bosutinib (inhibitor, inhibition; pIC50 9.5; human; PMID 19039322)
- NIK SMI1 (inhibitor, inhibition; pKi 7.3; human; PMID 29330524)
- RIPK1 inhibitor 22b (inhibitor, inhibition; pIC50 7.4; human; PMID 30480444)